11Z, 13Z-eicosadienoate (cpd25840) in ModelSEED biochemistry

formula C20H35O2, charge -1, mass 308.0; SMILES CCCCCC/C=C\C=C/CCCCCCCCCC(=O)[O-]; InChIKey UNFHLCKMPAPDAZ-QRLRYFCNSA-M

Synonyms: (11Z, 13Z)-eicosa-11,13-dienoate; (11Z, 13Z)-eicosadienoate; (11Z, 13Z)-eicosadienoic acid; (11Z, 13Z)-icosa-11,13-dienoate; (11Z, 13Z)-icosadienoate; 11Z, 13Z-eicosadienoic acid; all-cis-11,13-eicosadienoate

MetaCyc CPD-9792

Formed in:
- H2O + NADP + eicosanal <=> NADPH + 6 H+ + 11Z, 13Z-eicosadienoate (rxn36548, EC 1.2.1.5)
- H2O + NAD + eicosanal <=> NADH + 6 H+ + 11Z, 13Z-eicosadienoate (rxn36549, EC 1.2.1.5)
Consumed in:
- NADPH + 11Z, 13Z-eicosadienoate => H2O + NADP + 4 H+ + Abietal (rxn36593, EC 1.2.1.5)
- NADH + 11Z, 13Z-eicosadienoate => H2O + NAD + 4 H+ + Abietal (rxn36594, EC 1.2.1.5)
- NADPH + 11Z, 13Z-eicosadienoate => H2O + NADP + 4 H+ + levopimaradienal (rxn36601, EC 1.2.1.5)
- NADH + 11Z, 13Z-eicosadienoate => H2O + NAD + 4 H+ + levopimaradienal (rxn36602, EC 1.2.1.5)
- NADPH + 11Z, 13Z-eicosadienoate => H2O + NADP + 4 H+ + neoabietadienal (rxn36609, EC 1.2.1.5)
- NADH + 11Z, 13Z-eicosadienoate => H2O + NAD + 4 H+ + neoabietadienal (rxn36610, EC 1.2.1.5)
- NADPH + 11Z, 13Z-eicosadienoate => H2O + NADP + 4 H+ + Palustradienal (rxn36617, EC 1.2.1.5)
- NADH + 11Z, 13Z-eicosadienoate => H2O + NAD + 4 H+ + Palustradienal (rxn36618, EC 1.2.1.5)
- NADPH + 11Z, 13Z-eicosadienoate => H2O + NADP + 6 H+ + dehydroabietadienal (rxn36625, EC 1.2.1.5)
- NADH + 11Z, 13Z-eicosadienoate => H2O + NAD + 6 H+ + dehydroabietadienal (rxn36626, EC 1.2.1.5)
- NADPH + 11Z, 13Z-eicosadienoate => H2O + NADP + 4 H+ + Isopimaradienal (rxn36633, EC 1.2.1.5)
- NADH + 11Z, 13Z-eicosadienoate => H2O + NAD + 4 H+ + Isopimaradienal (rxn36634, EC 1.2.1.5)